Pathway figure: HMGB1 Regulation of Insulin Resistance and B Cell Dysfunction
Paper: HMGB1: a key molecule linking chronic inflammation to complications in type 2 diabetes mellitus and a target for exercise intervention. Fu Pengyu, et al. Front Endocrinol (Lausanne). 2026 Feb 27;17(NA). PMC12982016, F1

Caption: HMGB1 Regulation of Insulin Resistance and β Cell Dysfunction. Hyperglycemia and elevated FFA disrupt metabolite homeostasis, which in turn promotes the release of HMGB1. HMGB1 activates inflammatory pathways by engaging TLR4 and RAGE, thereby triggering the downstream NF−κB signaling cascade and driving macrophage-mediated inflammation. HMGB1, High-mobility group box 1; FFA, free fatty acids; TLR4, Toll-like receptor 4; RAGE, Receptor for advanced glycation end products; NF-κB, Nuclear factor-kappa B
